Automatic matches of the figure's words to Homo sapiens gene names (unchecked): MT-ND1, SDHA, UCP1, MT-ND2, SDHB, UCP2, SDHC, UCP3, SLC25A27, MT-ND4, NDUFB10, SDHD, MT-ND6, MT-CYB, NDUFB4, NDUFS8, NDUFB7, NDUFB9, NDUFA10, NDUFS2, SURF1, MT-CO2, MT-ND3, MT-CO3, NDUFS4, NDUFB2

Caption: Differentially expressed genes connected to electron transport chain pathway. The scheme shows electron transport chain pathway and was downloaded from WikiPathways database. The blue, downward-pointing arrows show genes, which were down-regulated in GBM cells after GO treatment. Here, we list differentially expressed genes, that are not shown on the scheme, but that are connected to electron transport chain: ATP5EP2 (connected to overrepresented term: ATP synthesis coupled proton transport—GO:0015986), COA6 (cytochrome-c oxidase activity—GO:0004129), COX14 (Respiratory electron transport—Reactome), UQCRHL (Electron Transport Chain (Homo sapiens)—WikiPathways), UQCRQ (Electron Transport Chain (Homo sapiens)—WikiPathways), USMG5 (mitochondrial proton-transporting ATP synthase complex—GO:0005753)
Paper: Graphene oxide down-regulates genes of the oxidative phosphorylation complexes in a glioblastoma. Maciej Szmidt, et al. BMC Mol Biol. 2019;20:2. PMC6317254, F2
Pathway figure: Graphene oxide down-regulates genes of the oxidative phosphorylation complexes in a glioblastoma
